Relations of Homo sapiens SUOX in KEGG, through Pathway Commons
These relations were computed from reaction records, so a cited paper may support only one of the underlying steps.

SUOX catalyses a step that precedes the step catalysed by AGXT; ALDH1A1; AOC2; AOC3; AOX1; BCAT2; CYP1A2; DAO; GPX6 [PMID 956383]; IL4I1; MAOA; MAOB; PIPOX; PNPO; PPOX; PRDX6; SARDH; STS [PMID 1606923, 2969800, 10049998, 11886493, 14729666]; TPO [PMID 956383]; XDH.